probable two-component response regulator (PA3204)

Organism: Pseudomonas aeruginosa PAO1
Location: Cytoplasmic
General function: regulation of transcription, DNA-templated, phosphorelay signal transduction system
Specific function: DNA binding